Juvenile Absence Epilepsy
Organism: Homo sapiens
Source: DisGeNet, disease

Members (8):
- CACNA1A, CACNA1H, CACNA2D2, EFHC1, GABRB3, GABRG2, JRK, KCNK9